ADIPOR2, adiponectin receptor 2 (Homo sapiens)
==============================================

Lipid-related gene in the LIPID MAPS Proteome Database (LMP001522). Gene ID 79602. UniProt Q86V24.

Synonyms: ACDCR2; PAQR2
Alternate names: adiponectin receptor protein 2; progestin and adipoQ receptor family member II
Map Location: 12p13.31
Summary: The adiponectin receptors, ADIPOR1 (MIM 607945) and ADIPOR2, serve as receptors for globular and full-length adiponectin (MIM 605441) and mediate increased AMPK (see MIM 602739) and PPAR-alpha (PPARA; MIM 170998) ligand activities, as well as fatty acid oxidation and glucose uptake by adiponectin (Yamauchi et al., 2003 [PubMed 12802337]).[supplied by OMIM, Mar 2008]
Function: Receptor for globular and full-length adiponectin (APM1), an essential hormone secreted by adipocytes that acts as an antidiabetic. Probably involved in metabolic pathways that regulate lipid metabolism such as fatty acid oxidation. Mediates increased AMPK, PPARA ligand activity, fatty acid oxidation and glucose uptake by adiponectin. Has some intermediate-affinity receptor activity for both globular and full-length adiponectin.
Similarity: Belongs to the ADIPOR family.
Subcellular Location: Membrane ; Multi-pass membrane protein . Note=Localized to the cell membrane and intracellular organelles.
Subunit: May form homomultimer and heteromultimers.
Tissue Specificity: Highly expressed in skeletal muscle, liver and placenta. Weakly expressed in brain, heart, colon, spleen, kidney, thymus, small intestine, peripheral blood leukocytes and lung.
KEGG pathways: AMPK signaling pathway; Adipocytokine signaling pathway; Non-alcoholic fatty liver disease (NAFLD)
GO function: hormone binding (ISS); receptor activity (IBA)
GO process: adiponectin-activated signaling pathway (IBA); fatty acid oxidation (ISS); female pregnancy (IEA); heart development (IEA); hormone-mediated signaling pathway (ISS); negative regulation of cell growth (IEA); positive regulation of glucose import (IEA); response to nutrient (IEA)
GO component: integral component of membrane (IEA); plasma membrane (IBA)
Domains: AdipoR/Haemolysin-III-related